Pathway figure: The Borrelia burgdorferi CheY3 Response Regulator is Essential for Chemotaxis and Completion of its Natural Infection Cycle
Paper: The Borrelia burgdorferi CheY3 Response Regulator is Essential for Chemotaxis and Completion of its Natural Infection Cycle. Elizabeth A. Novak, et al. Cell Microbiol. ;18(12):1782-1799. PMC5116424, F8

Caption: A simplistic chemotaxis signaling pathway of B. burgdorferi (wave-like red shapes) is depicted here and is described in the Discussion. We postulate that CheY2 or CheY1 controls some non-chemotactic cellular processes such as serving as virulence determinants rather than acting as a classical chemotaxis response regulator, like CheY3. Tick illustrations were kindly provided by the Medical Entomology and Zoonoses Ecology team at Public Health, England.
